One subsystem of iEcolC_1368, a genome-scale metabolic model of Escherichia coli ATCC 8739: 10 reactions and 9 genes.

1. Phosphoribosylpyrophosphate synthetase, EC 2.7.6.1
   ATP + Alpha-D-Ribose 5-phosphate <=> AMP + H+ + 5-Phospho-alpha-D-ribose 1-diphosphate  (cytosol)
   Genes: EcolC_2419
   MetaNetX MNXR103215

2. ATP phosphoribosyltransferase, EC 2.4.2.17
   ATP + 5-Phospho-alpha-D-ribose 1-diphosphate => Diphosphate + 1-(5-Phosphoribosyl)-ATP  (cytosol)
   Genes: EcolC_1623
   Rhea 18476, 18475; KEGG R01071; MetaNetX MNXR96132

3. Phosphoribosyl-ATP pyrophosphatase, EC 3.6.1.31
   H2O + 1-(5-Phosphoribosyl)-ATP => H+ + Diphosphate + 1-(5-Phosphoribosyl)-AMP  (cytosol)
   Genes: EcolC_1616
   Rhea 22829, 22828; KEGG R04035; MetaNetX MNXR103155

4. Phosphoribosyl-AMP cyclohydrolase, EC 3.5.4.19
   H2O + 1-(5-Phosphoribosyl)-AMP => 1-(5-Phosphoribosyl)-5-[(5-phosphoribosylamino)methylideneamino]imidazole-4-carboxamide  (cytosol)
   Genes: EcolC_1616
   Rhea 20049, 20050; KEGG R04037; MetaNetX MNXR103154

5. 1-(5-phosphoribosyl)-5-[(5-phosphoribosylamino)methylideneamino)imidazole-4-carboxamide isomerase, EC 5.3.1.16
   1-(5-Phosphoribosyl)-5-[(5-phosphoribosylamino)methylideneamino]imidazole-4-carboxamide <=> 5-[(5-phospho-1-deoxyribulos-1-ylamino)methylideneamino]-1-(5-phosphoribosyl)imidazole-4-carboxamide  (cytosol)
   Genes: EcolC_1618
   Rhea 15471, 15472; KEGG R04640; MetaNetX MNXR103169

6. Imidazole-glycerol-3-phosphate synthase, EC 4.1.3.-, 2.4.2.-
   L-Glutamine + 5-[(5-phospho-1-deoxyribulos-1-ylamino)methylideneamino]-1-(5-phosphoribosyl)imidazole-4-carboxamide => 5-Amino-1-(5-Phospho-D-ribosyl)imidazole-4-carboxamide + D-erythro-1-(Imidazol-4-yl)glycerol 3-phosphate + L-Glutamate + H+  (cytosol)
   Genes: EcolC_1619 and EcolC_1617
   Rhea 24796, 24794; KEGG R04558; MetaNetX MNXR100811

7. Imidazoleglycerol-phosphate dehydratase, EC 4.2.1.19
   D-erythro-1-(Imidazol-4-yl)glycerol 3-phosphate => H2O + 3-(Imidazol-4-yl)-2-oxopropyl phosphate  (cytosol)
   Genes: EcolC_1620
   Rhea 11041, 11043; KEGG R03457; MetaNetX MNXR100813

8. Histidinol-phosphate transaminase, EC 2.6.1.9
   L-Glutamate + 3-(Imidazol-4-yl)-2-oxopropyl phosphate => 2-Oxoglutarate + L-Histidinol phosphate  (cytosol)
   Genes: EcolC_1621
   Rhea 23747, 23745; KEGG R03243; MetaNetX MNXR95852

9. Histidinol-phosphatase, EC 3.1.3.15
   H2O + L-Histidinol phosphate => L-Histidinol + Phosphate  (cytosol)
   Genes: EcolC_1620
   Rhea 14466, 14467; KEGG R03013; MetaNetX MNXR100642

10. Histidinol dehydrogenase, EC 1.1.1.23
   H2O + L-Histidinol + 2 NAD+ => 3 H+ + L-Histidine + 2 NADH  (cytosol)
   Genes: EcolC_1622
   Rhea 20641, 20642; KEGG R01158; MetaNetX MNXR100587

Genes: EcolC_1623, EcolC_1621, EcolC_1622, EcolC_1620, EcolC_1619, EcolC_1617, EcolC_1616, EcolC_1618, EcolC_2419

Subsystem: Histidine Metabolism